SEMA6D-PlexinA1-NRP1 complex
Homo sapiens, CORUM

Functions: embryonic heart tube morphogenesis; nervous system development; heart development; cardiac muscle tissue development
Cell line: HEK 293 cells
Purification: imaging technique
Reference: PMID 14977921

Subunits (3):
- SEMA6D (semaphorin 6D): Semaphorin-6D
- NRP1 (neuropilin 1): Neuropilin-1
- PLXNA1 (plexin A1): Plexin-A1
